INSM2 (Homo sapiens): relations recorded in Comparative Toxicogenomics Database
This database curates links between chemicals and genes. Its gene-to-gene pairs are inferred by rule, often only because both genes are linked to the same chemical, so the cited papers may not show a direct effect.

INSM2 is affected by 2-methylcholine [PMID 21179406]; 3,3',5,5'-tetrabromobisphenol A [PMID 33476716]; 4,4'-sulfonyldiphenol [PMID 33476716]; 8-Br-cAMP [PMID 22079614]; CGP 52608 [PMID 28238834]; Licochalcone B [PMID 33647349]; N(alpha)-methyl-L-tryptophan [PMID 31054353]; Resveratrol [PMID 23557933]; Securinine [PMID 32662633]; all-trans-retinoic acid [PMID 23724009]; atrazine [PMID 22378314]; benzo[a]pyrene [PMID 27901495]; bisphenol F [PMID 33476716]; copper(II) sulfate [PMID 19549813]; methotrexate [PMID 24449571]; sodium arsenite [PMID 28589171]; thapsigargin [PMID 22378314]; tunicamycin [PMID 22378314].
INSM2 is in a complex with RORA.